MNXR163838: octanoyl-[acp]:CoA S-octanoyltransferase

Reaction: octanoyl-CoA + Acyl-carrier protein = CoA + octanoyl-[acyl-carrier protein]
Not balanced or not checked.
Compounds:
- octanoyl-CoA (MNXM1093479; chebi:57386), C29H46N7O17P3S, charge -4, SMILES CCCCCCCC(=O)SCCNC(=O)CCNC(=O)[C@H](O)C(C)(C)COP(=O)([O-])OP(=O)([O-])OC[C@H]1O[C@@H](N2C=NC3=C2N=CN=C3N)[C@H](O)[C@@H]1OP(=O)([O-])[O-]
- Acyl-carrier protein (MNXM740694; keggC:C00229), H4S*, charge 0, SMILES [H]S[*]([H])([H])[H]
- CoA (MNXM727276; chebi:57287), C21H32N7O16P3S, charge -4, SMILES CC(C)(COP(=O)([O-])OP(=O)([O-])OC[C@H]1O[C@@H](N2C=NC3=C2N=CN=C3N)[C@H](O)[C@@H]1OP(=O)([O-])[O-])[C@@H](O)C(=O)NCCC(=O)NCCS
- octanoyl-[acyl-carrier protein] (MNXM728538; chebi:7725), C8H15OS*, charge 0, SMILES [*]SC(=O)CCCCCCC
EC numbers: 2.3.1.-

The same reaction in each source database:
- KEGG R12430 (octanoyl-[acp]:CoA S-octanoyltransferase): Octanoyl-[acp] + CoA <=> Octanoyl-CoA + Acyl-carrier protein
